MNXR157250: Fatty acid CoA ligase octadecenoate transport via vectoral Co A coupling

Reaction: PMF (MNXM01) [side 1] + diphosphate (MNXM11) [side 1] + Vaccenyl coenzyme A (MNXM4868) [side 1] + AMP (MNXM728294) [side 1] = PMF (MNXM01) [side 2] + 3 H(+) (MNXM1) [side 1] + ATP (MNXM3) [side 1] + CoA (MNXM727276) [side 1] + vaccenic acid (MNXM739463) [side 2]
Mass and charge balanced. Transport between compartments.
Compounds:
- PMF (MNXM01; mnx:PMF), H, charge 1, SMILES [H+]
- diphosphate (MNXM11; chebi:33019), HO7P2, charge -3, SMILES [H]OP(=O)([O-])OP(=O)([O-])[O-]
- Vaccenyl coenzyme A (MNXM4868; biggM:vacccoa), C39H68N7O17P3S, charge 0, SMILES CCCCCC/C=C\CCCCCCCCCC(=O)SCCN=C(O)CCN=C(O)C(O)C(C)(C)COP(=O)(O)OP(=O)(O)OC[C@H]1O[C@@H](N2C=NC3=C(N)N=CN=C32)[C@H](O)[C@@H]1OP(=O)(O)O
- AMP (MNXM728294; chebi:456215), C10H12N5O7P, charge -2, SMILES NC1=NC=NC2=C1N=CN2[C@@H]1O[C@H](COP(=O)([O-])[O-])[C@@H](O)[C@H]1O
- H(+) (MNXM1; mnx:PROTON), H, charge 1, SMILES [H+]
- ATP (MNXM3; chebi:30616), C10H12N5O13P3, charge -4, SMILES NC1=NC=NC2=C1N=CN2[C@@H]1O[C@H](COP(=O)([O-])OP(=O)([O-])OP(=O)([O-])[O-])[C@@H](O)[C@H]1O
- CoA (MNXM727276; chebi:57287), C21H32N7O16P3S, charge -4, SMILES CC(C)(COP(=O)([O-])OP(=O)([O-])OC[C@H]1O[C@@H](N2C=NC3=C2N=CN=C3N)[C@H](O)[C@@H]1OP(=O)([O-])[O-])[C@@H](O)C(=O)NCCC(=O)NCCS
- vaccenic acid (MNXM739463; chebi:36023), C18H34O2, charge 0, SMILES CCCCCCC=CCCCCCCCCCC(=O)O

The same reaction in each source database:
- BiGG FACOAL181d11tpp (Fatty acid CoA ligase octadecenoate transport via vectoral Co A coupling): AMP C10H12N5O7P [cytosol] + H+ [cytosol] + Diphosphate [cytosol] + Vaccenyl coenzyme A [cytosol] = ATP C10H12N5O13P3 [cytosol] + Coenzyme A [cytosol] + H+ [periplasm] + Vaccenic acid [periplasm]
